Xylem, leaf
Oryza sativa, GreenCells

Tissue: leaf

Markers from single-cell data (lncRNA) (6):
- XLOC_000995
- OSAT_LNC001153
- XLOC_000843
- XLOC_001613
- LOC_Os04r24515
- LOC_Os12r26473
